Candidate Homo sapiens genes, from OCR of the figure and alias matching: H1-2, PANX1, ADO

Caption: A schematic showing the proposed signaling pathways in type II cells activated by neurochemicals at the carotid body sensory synapse. During acute hypoxia (or acid hypercapnia) type I cells depolarize and release several neurochemicals, e.g., ATP, ACh, angiotensin II, endothelin-1, 5-HT, dopamine, and histamine. It is possible that some of these are more relevant after exposures to chronic or intermittent hypoxia. Paracrine activation of several of the corresponding G protein-coupled receptors shown on the elongated type II cell causes a rise in intracellular Ca2+, presumably mediated via the PLC-IP3 signaling pathway. However, in some cases, e.g., dopamine receptor (not shown) and histamine receptor activation, the response may be an inhibition of Ca2+signaling. The rise in intracellular Ca2+ in turn leads to opening of pannexin-1 (Panx-1) channels, which act as conduits for the further release of ATP. Extracellular ATP may act on excitatory P2X receptors on the nerve terminal or may be broken down to ADP, AMP, and adenosine by a series of surface-located nucleotidases, i.e., NTPDase2,3 and ecto-5′-nucleotidase (E5′Nt). Adenosine can further contribute to purinergic signaling by acting on excitatory A2 receptors on type I cells and the sensory nerve terminal. For clarity, the model does not show the normally close relationship between type I and type II cells. The labels M1/2, H1/2/3, P2Y2, 5-HT2a, ETA/B, and AT1 refer to metabotropic receptors for the ligands ACh, histamine, ATP, 5-HT, endothelin-1, and angiotensin II, respectively.
Paper: Role of glial-like type II cells as paracrine modulators of carotid body chemoreception. Colin A. Nurse, et al. Physiol Genomics. 2018 Apr 1;50(4):255-262. PMC5966807, F4
Pathway figure: A schematic showing the proposed signaling pathways in type II cells activated by neurochemicals at the carotid body sensory synapse
